Causal activity model. Organism: Xenopus laevis.

1. activity of aplnr.L [mutant phenotype: PMID 17412318]
   is causally upstream of or within regulation of angiogenesis [mutant phenotype: PMID 17412318]

2. activity of apln.L [mutant phenotype: PMID 17412318]
   is causally upstream of or within regulation of angiogenesis [mutant phenotype: PMID 17412318]

Gene products: apln.L, aplnr.L

Model: apln and aplnr involved in angiogenesis in X.laevis